L-methionine biosynthesis via de novo pathway in Methanobrevibacter ruminantium (strain ATCC 35063 / DSM 1093 / JCM 13430 / OCM 146 / M1) (Methanobacterium ruminantium)

Class: Amino-acid biosynthesis

Sub-pathway: O-acetyl-L-homoserine from L-homoserine
Step 1 of 1: Homoserine O-acetyltransferase, gene metXA (mru_1205), UniProt D3E3E4, EC 2.3.1.31
  L-homoserine + acetyl-CoA = O-acetyl-L-homoserine + CoA [RHEA:13701] PMID:28581482
  Location: Cytoplasm
  Function: Transfers an acetyl group from acetyl-CoA to L-homoserine, forming acetyl-L-homoserine.
  Evidence for the pathway: by sequence model
